One subsystem of iECBD_1354, a genome-scale metabolic model of Escherichia coli 'BL21-Gold(DE3)pLysS AG': 26 reactions and 22 genes.

reaction | equation | compartment | EC | gene rule | PMID
Phosphoribosylaminoimidazole carboxylase (mutase rxn) | 5-amino-1-(5-phospho-D-ribosyl)imidazole-4-carboxylate <-> 5-phosphoribosyl-5-carboxyaminoimidazole | cytosol | 5.4.99.18 | ECBD_3135 | -
Aspartate carbamoyltransferase | L-Aspartate + Carbamoyl phosphate -> N-Carbamoyl-L-aspartate + H+ + Phosphate | cytosol | 2.1.3.2 | (ECBD_3789 and ECBD_3788) or ECBD_3788 | -
Dihydroorotase | (S)-Dihydroorotate + H2O <-> N-Carbamoyl-L-aspartate + H+ | cytosol | 3.5.2.3 | ECBD_2538 | -
CTP synthase (glutamine) | ATP + L-Glutamine + H2O + UTP -> ADP + CTP + L-Glutamate + 2 H+ + Phosphate | cytosol | 6.3.4.2 | ECBD_0949 | -
Dihydoorotic acid dehydrogenase (quinone8) | (S)-Dihydroorotate + Ubiquinone-8 -> Orotate + Ubiquinol-8 | cytosol | - | ECBD_2650 | -
Orotate phosphoribosyltransferase | Orotidine 5'-phosphate + Diphosphate <-> Orotate + 5-Phospho-alpha-D-ribose 1-diphosphate | cytosol | 2.4.2.10 | ECBD_0084 | -
Glutamine phosphoribosyldiphosphate amidotransferase | L-Glutamine + H2O + 5-Phospho-alpha-D-ribose 1-diphosphate -> L-Glutamate + Diphosphate + 5-Phospho-beta-D-ribosylamine | cytosol | 2.4.2.14 | ECBD_1347 | -
Phosphoribosylglycinamide synthase | ATP + Glycine + 5-Phospho-beta-D-ribosylamine <-> ADP + N1-(5-Phospho-D-ribosyl)glycinamide + H+ + Phosphate | cytosol | 6.3.4.13 | ECBD_4027 | -
Phosphoribosylglycinamide formyltransferase | 10-Formyltetrahydrofolate + N1-(5-Phospho-D-ribosyl)glycinamide <-> N2-Formyl-N1-(5-phospho-D-ribosyl)glycinamide + H+ + 5,6,7,8-Tetrahydrofolate | cytosol | 2.1.2.2 | ECBD_1188 | -
Phosphoribosylformylglycinamidine synthase | ATP + N2-Formyl-N1-(5-phospho-D-ribosyl)glycinamide + L-Glutamine + H2O -> ADP + 2-(Formamido)-N1-(5-phospho-D-ribosyl)acetamidine + L-Glutamate + H+ + Phosphate | cytosol | 6.3.5.3 | ECBD_1127 | -
Phosphoribosylaminoimidazole synthase | ATP + 2-(Formamido)-N1-(5-phospho-D-ribosyl)acetamidine -> ADP + 5-amino-1-(5-phospho-D-ribosyl)imidazole + 2 H+ + Phosphate | cytosol | 6.3.3.1 | ECBD_1189 | -
Phosphoribosylaminoimidazole carboxylase | 5-amino-1-(5-phospho-D-ribosyl)imidazole + ATP + Bicarbonate -> 5-phosphoribosyl-5-carboxyaminoimidazole + ADP + H+ + Phosphate | cytosol | 6.3.4.18 | ECBD_3136 | -
Phosphoribosylaminoimidazolecarboxamide formyltransferase | 10-Formyltetrahydrofolate + 5-Amino-1-(5-Phospho-D-ribosyl)imidazole-4-carboxamide <-> 5-Formamido-1-(5-phospho-D-ribosyl)imidazole-4-carboxamide + 5,6,7,8-Tetrahydrofolate | cytosol | 2.1.2.3 | ECBD_4026 | -
IMP cyclohydrolase | H2O + IMP <-> 5-Formamido-1-(5-phospho-D-ribosyl)imidazole-4-carboxamide | cytosol | 2.1.2.3, 3.5.4.10 | ECBD_4026 | -
GAR transformylase-T | ATP + Formate + N1-(5-Phospho-D-ribosyl)glycinamide -> ADP + N2-Formyl-N1-(5-phospho-D-ribosyl)glycinamide + H+ + Phosphate | cytosol | 2.1.2.- | ECBD_1790 | -
Dihydroorotic acid (menaquinone-8) | (S)-Dihydroorotate + Menaquinone 8 -> Menaquinol 8 + Orotate | cytosol | - | ECBD_2650 | -
Orotidine-5'-phosphate decarboxylase | H+ + Orotidine 5'-phosphate -> CO2 + UMP | cytosol | 4.1.1.23 | ECBD_2338 | -
Phosphoribosylaminoimidazolesuccinocarboxamide synthase | 5-amino-1-(5-phospho-D-ribosyl)imidazole-4-carboxylate + L-Aspartate + ATP -> (S)-2-[5-Amino-1-(5-phospho-D-ribosyl)imidazole-4-carboxamido]succinate + ADP + H+ + Phosphate | cytosol | 6.3.2.6 | ECBD_1213 | -
Adenylosuccinate lyase | (S)-2-[5-Amino-1-(5-phospho-D-ribosyl)imidazole-4-carboxamido]succinate <-> 5-Amino-1-(5-Phospho-D-ribosyl)imidazole-4-carboxamide + Fumarate | cytosol | 4.3.2.2 | ECBD_2468 | -
Adenylsuccinate lyase | N6-(1,2-Dicarboxyethyl)-AMP <-> AMP + Fumarate | cytosol | 4.3.2.2 | ECBD_2468 | -
Fumarate dependent DHORD | (S)-Dihydroorotate + Fumarate -> Orotate + Succinate | cytosol | 1.3.98.1 | - | -
Phosphoribosylaminoimidazolesuccinocarboxamide synthase | 5-amino-1-(5-phospho-D-ribosyl)imidazole-4-carboxylate + L-Aspartate + ATP <-> (S)-2-[5-Amino-1-(5-phospho-D-ribosyl)imidazole-4-carboxamido]succinate + ADP + H+ + Phosphate | cytosol | 6.3.2.6 | ECBD_1213 | -
Adenylosuccinate synthase | L-Aspartate + GTP + IMP -> N6-(1,2-Dicarboxyethyl)-AMP + GDP + 2 H+ + Phosphate | cytosol | 6.3.4.4 | ECBD_3857 | -
GMP reductase | GMP + 2 H+ + NADPH -> IMP + NADP+ + Ammonium | cytosol | 1.7.1.7 | ECBD_3514 | -
IMP dehydrogenase | H2O + IMP + NAD+ -> H+ + NADH + Xanthosine 5'-phosphate | cytosol | 1.1.1.205 | ECBD_1178 | -
GMP synthase | ATP + L-Glutamine + H2O + Xanthosine 5'-phosphate -> AMP + L-Glutamate + GMP + 2 H+ + Diphosphate | cytosol | 6.3.5.2 | ECBD_1179 | -

Subsystem: Purine and Pyrimidine Biosynthesis